Reaction: thioredoxin dithiol (MNXM155) + ATP (MNXM3) = dATP (MNXM286) + trdox (MNXM729079) + H2O (WATER)
Not balanced or not checked.
Compounds:
- thioredoxin dithiol (MNXM155; chebi:15967)
- ATP (MNXM3; chebi:30616), C10H12N5O13P3, charge -4, SMILES NC1=NC=NC2=C1N=CN2[C@@H]1O[C@H](COP(=O)([O-])OP(=O)([O-])OP(=O)([O-])[O-])[C@@H](O)[C@H]1O
- dATP (MNXM286; chebi:61404), C10H12N5O12P3, charge -4, SMILES NC1=NC=NC2=C1N=CN2[C@H]1C[C@H](O)[C@@H](COP(=O)([O-])OP(=O)([O-])OP(=O)([O-])[O-])O1
- trdox (MNXM729079; seedM:cpd11420), C10H13N4O4S2*4, charge 1, SMILES [*][NH2+][C@H]1CSSC[C@@H](C([*])=O)NC(=O)[C@H]([*])NC(=O)[C@H]([*])NC1=O
- H2O (WATER; mnx:WATER), H2O, charge 0, SMILES [H]O[H]

The same reaction in each source database:
- ModelSEED: ATP + thioredoxin-dithiol = H2O + dATP + trdox

Names: Ribonucleoside-triphosphate reductase; U35

Source identifiers: ModelSEED rxn13135
MetaNetX MNXR137376
